19-4-hydroxyphenyl-nonadecanoyl-PpsAE (cpd36332) in ModelSEED biochemistry

formula C39H66N3O10PR2S, charge 0; SMILES *[NH2+][C@@H](COP(=O)([O-])OCC(C)(C)[C@@H](O)C(=O)NCCC(=O)NCCSC(=O)CCCCCCCCCCCCCCCCCCc1ccc(O)cc1)C(*)=O

Synonyms: O-(S-19-(4-hydroxyphenyl)-nonadecanoylpantetheine-4'-phosphoryl)serine residue; a 19-(4-hydroxyphenyl)-nonadecanoyl-[(phenol)carboxyphthiodiolenone synthase]

MetaCyc 19-4-hydroxyphenyl-nonadecanoyl-PpsAE; ChEBI 133301

Formed in:
- ACP + 19-(4-hydroxyphenyl)nonadecanoyl adenylate <=> AMP + H+ + 19-4-hydroxyphenyl-nonadecanoyl-PpsAE (rxn42056)
- ATP + ACP + 19-(4-hydroxyphenyl)nonadecanoate <=> PPi + AMP + 19-4-hydroxyphenyl-nonadecanoyl-PpsAE (rxn44361, EC 6.2.1.51)
Consumed in:
- 5 NADPH + 10 H+ + 3 Malonyl-CoA + 19-4-hydroxyphenyl-nonadecanoyl-PpsAE <=> 2 H2O + 5 NADP + 5 CoA + 5 CO2 + C37-phenolcarboxyphthiodiolenone-PpsAE (rxn43263, EC 2.3.1.cs)